MNXR159604: Transport of MetPheArg, Extracellular

Reaction: PMF (MNXM01) [side 1] + Methionyl-Phenylalanyl-Arginine (MNXM744799) [side 1] = PMF (MNXM01) [side 2] + Methionyl-Phenylalanyl-Arginine (MNXM744799) [side 2]
Mass and charge balanced. Transport between compartments.

The same reaction in each source database:
- BiGG METPHEARGt (Transport of MetPheArg, Extracellular): H+ [cytosol] + Methionyl-Phenylalanyl-Arginine [cytosol] = H+ [extracellular] + Methionyl-Phenylalanyl-Arginine [extracellular]
